DIXDC1 (DIX domain containing 1)
Homo sapiens, PhosphoSitePlus regulatory sites

Protein type: Cell adhesion; Cell development/differentiation
UniProt: Q155Q3

Modified sites with a known effect (2):
- S381 phosphorylation: SKLPHSQsSPTVSST | process: cytoskeletal reorganization | note: regulates microtubule network, dendritic spine growth | PMID 27829159
- S592 phosphorylation: SKLPHSQsSPTVSST | process: cytoskeletal reorganization | note: regulates microtubule network, dendritic spine growth | PMID 27829159
